Target family: SLC34 family of sodium phosphate co-transporters
Class: transporter

Members:
1. Sodium phosphate 1: SLC34A1 (solute carrier family 34 member 1)
2. Sodium phosphate 2: SLC34A2 (solute carrier family 34 member 2)
3. Sodium phosphate 3: SLC34A3 (solute carrier family 34 member 3)